Protein: FGF23 (fibroblast growth factor 23)
Organism: Homo sapiens
Source: PhosphoSitePlus regulatory sites
Protein type: Cytokine; Secreted; Secreted, signal peptide
UniProt: Q9GZV9

Modified sites with a known effect (1):
- S180 phosphorylation: IPRRHTRsAEDDSER | function: protein degradation; O-GalNAc glycosylation | note: S180 phosphorylation inhibits T178 O-GalNAc glycosylation, promotes FGF23 cleavage | PMID 24706917
